Transcriptional networks that regulate LIN28B expression
The LIN28/let-7 Pathway in Cancer. Julien Balzeau, et al. Front Genet. 2017;8:31. PMC5368188, Figure 6

Transcriptional networks that regulate LIN28B expression. LIN28B is highly expressed during embryogenesis and as differentiation progresses, LIN28B expression is lost. In adult mammals, only a small subset of somatic cells exist where LIN28B expression occurs. Several transcription factors such as MYC and NF-κB promote LIN28B transcription, while REST and ESE3/EHF are transcriptional repressors.

Candidate Homo sapiens genes, from OCR of the figure and alias matching: SIRT6, MYC, REST, LIN28B
